# aclacinomycin-T 2-deoxy-L-fucose transferase
EC 2.4.1.327
Class: Transferases > Glycosyltransferases > Hexosyltransferases
Systematic name: dTDP-2-deoxy-beta-L-fucose:7-(alpha-L-rhodosaminyl)aklavinone 2-deoxy-alpha-L-fucosyltransferase
Also called: AknK

Reaction:
dTDP-2-deoxy-beta-L-fucose + aclacinomycin T = dTDP + aclacinomycin S

Reactions in KEGG:
Aclacinomycin T + dTDP-2-deoxy-beta-L-fucose <=> Aclacinomycin S + dTDP (R09332)

Substrates:
dTDP-2-deoxy-beta-L-fucose; aclacinomycin T

Products:
dTDP; aclacinomycin S

Pathways:
Biosynthesis of type II polyketide products (map01057)
Biosynthesis of secondary metabolites (map01110)

Comment:
The enzyme, isolated from the bacterium Streptomyces galilaeus, is involved in the biosynthesis of other aclacinomycins. Also acts on idarubicin. It will slowly add a second 2-deoxy-L-fucose unit to aclacinomycin S in vitro.

Orthologs:
aclacinomycin-T 2-deoxy-L-fucose transferase (aknK, K15948)

History:
EC 2.4.1.327 created 2014

References:
Lu W et al. AknK is an L-2-deoxyfucosyltransferase in the biosynthesis of the anthracycline aclacinomycin A. Biochemistry 43:4548-58 (2004) PMID:15078101
